HTH-type transcriptional regulator, pheromone-responsive repressor
KEGG ortholog K20380
Symbol: traA

## Pathways
- Quorum sensing (map02024)

## Functional classification
- KEGG Orthology (KO) > Brite Hierarchies > Protein families: genetic information processing > Transcription factors
- Transcription factors > Prokaryotic type > Helix-turn-helix > Other families

## References
- Pontius LT and Clewell DB. Regulation of the pAD1-encoded sex pheromone response in Enterococcus faecalis: nucleotide sequence analysis of traA. J Bacteriol 174:1821-7 (1992) PMID:1312529
